Ortholog: kallikrein 9
KEGG ortholog K09618
Symbol: KLK9
EC: 3.4.21.-

## Functional classification
KEGG Orthology (KO) > Brite Hierarchies > Protein families: metabolism > Peptidases and inhibitors
Peptidases and inhibitors > Serine peptidases > Family S1: chymotrypsin family

## Genes in model organisms
Homo sapiens (human): KLK9
Mus musculus (house mouse): Klk9
Rattus norvegicus (rat): Klk9

## References
Angelopoulou K and Karagiannis GS. The canine kallikrein-related peptidases 9 and 10: structural characterization and expression in mammary cancer. Mamm Genome 20:758-67 (2009) PMID:19953256
